Metabolic, redox, and epigenomic influences of the ketogenic diet
Mitochondrial Energetics and Therapeutics. Douglas C. Wallace, et al. Annu Rev Pathol. ;5:297-348. PMC3245719, F3

Metabolic, redox, and epigenomic influences of the ketogenic diet. Calories can enter the cell as glucose or as ketones [beta-hydroxybutyrate (BOHB) and acetoacetate (AcAc)]. Glucose is processed through the cytosolic glycolytic pathway to generate cytosolic NADH (reduced nicotinamide adenine nucleotide) and pyruvate. Pyruvate can enter the mitochondrion and be processed into acetyl-CoA, CO2, and mitochondrial NADH. Ketones are directly metabolized by the mitochondrion to generate acetyl-CoA and mitochondrial NADH, leaving cytosolic NAD+ oxidized. Ketone body–derived acetyl-CoA is condensed with oxaloacetic acid (OAA) to generate citrate. In inhibitory neurons, citrate is converted to alpha-ketoglutarate (α-KG), then glutamate (Glu), and then gamma-aminobutyric acid (GABA). Increased GABA inhibits neuronal excitation, suppressing seizures. Increased acetyl-CoA also drives the tricarboxylic acid (TCA) cycle to generate mitochondrial NADH, which is oxidized by the electron transport chain (ETC) to increase ΔP and drive ATP synthesis. The elevated ATP drives the neuron plasma membrane K+ and Ca2+ pumps, thereby stabilizing the membrane potential, decreasing depolarization, and inhibiting seizures. The increased ΔP also drives the mitochondrial innermembrane nicotinamide nucleotide transhydrogenase (NNT) to convert NADH to NADPH. The elevated NADPH drives the reduction of mitochondrial oxidized glutathione (GSSG) to reduced glutathione (GSH), protecting the mitochondria against oxidative stress. Mitochondrial citrate can be exported to the cytosol, where it is cleaved by ATP-citrate lyase to generate cytosolic acetyl-CoA and OAA. The OAA is reduced by malic dehydrogenase to malate, and the malate is oxidized to pyruvate, generating NADPH. The cytosolic NADPH can then reduce cytosolic GSSG to GSH, protecting the cytosol against oxidative stress. Cytosolic acetyl-CoA can drive histone acetylation by histone acetylases (HATs), opening chromatin and activating transcription of energetic genes. Histone deacetylases (HDACs) can reverse this acetylation, inhibiting transcription of energetic genes. HDAC inhibitors such as valproate keep the chromatin open and energy production high. However, valproate treatment of patients with severe energy deficits may drive energy production beyond the capacity of the impaired bioenergetic system, resulting in failure and pathology (). Oxidation of ketones by the mitochondria leaves cytosolic NAD+ oxidized. This activates Sirt1 to deacetylate the forkhead box, subgroup O (FOXO) and peroxisome proliferator–activated receptor gamma coactivator 1 alpha (PGC-1α) transcription factors, resulting in the induction of mitochondrial biogenesis, oxidative phosphorylation (OXPHOS) and ATP production. Abbreviations: AcAcCoA, acetoacetyl-CoA; Suc-CoA, succinyl-CoA; CoASH, coenzyme A; Asp, aspartate; Gln, glutamine; SSA, succinic semialdehyde; Ac-histone, acetylated histone; FAD, flavin adenine dinucleotide; OAADPr, O-acetyl-ADP-ribose.
